6 reactions in ModelSEED biochemistry, ordered through shared intermediates.

1. rxn01965 | RXN-7875.c | NADPH + O2 + H+ + Cholesterol => H2O + NADP + 22beta-Hydroxycholesterol | EC 1.14.13.-, 1.14.15.6
2. rxn03322 | 22-beta-hydroxycholesterol 20-alpha-hydroxylation | NADPH + O2 + H+ + 22beta-Hydroxycholesterol => H2O + NADP + 20alpha,22beta-Dihydroxycholesterol | EC 1.14.15.6
3. rxn26970 | RXN66-339.c | NADPH + O2 + H+ + 20alpha,22beta-Dihydroxycholesterol => 2 H2O + NADP + Pregnenolone + Isohexanal | EC 1.14.15.6
4. rxn47997 | unnamed reaction | O2 + 2 H+ + Cholesterol + 2 Reduced-adrenal-ferredoxins <=> H2O + 22beta-Hydroxycholesterol + 2 Oxidized-adrenal-ferredoxins
5. rxn44534 | 22-beta-hydroxycholesterol 20-alpha-hydroxylation | O2 + 2 H+ + 22beta-Hydroxycholesterol + 2 Reduced-adrenal-ferredoxins <=> H2O + 20alpha,22beta-Dihydroxycholesterol + 2 Oxidized-adrenal-ferredoxins
6. rxn42244 | unnamed reaction | O2 + 2 H+ + 20alpha,22beta-Dihydroxycholesterol + 2 Reduced-adrenal-ferredoxins <=> 2 H2O + Pregnenolone + Isohexanal + 2 Oxidized-adrenal-ferredoxins

Name of this MetaCyc pathway: pregnenolone biosynthesis
Classes: Hormone Biosynthesis
Contained in: superpathway of steroid hormone biosynthesis